Pathway: S-adenosylmethioninamine biosynthesis
Organism: Zea mays (Maize)

Class: Amine and polyamine biosynthesis

Sub-pathway: S-adenosylmethioninamine from S-adenosyl-L-methionine
Step 1 of 1: S-adenosylmethionine decarboxylase proenzyme, gene SAMDC, UniProt O24575, EC 4.1.1.50
  S-adenosyl-L-methionine + H(+) = S-adenosyl 3-(methylsulfanyl)propylamine + CO2 [RHEA:15981]
  Cofactors: pyruvate
